Rv0691c regulon
Mycobacterium tuberculosis H37Rv, CoryneRegNet 7

Regulator gene: mycofactocin biosynthesis transcriptional regulator MftR

Activated targets (1):
Operon starting at Rv0690c
  - Rv0691c, mycofactocin biosynthesis transcriptional regulator MftR: site GGTGTCCATCGACG and GGTGTCCATCGACG, experimental (Minch et al. 2015), PMID 25581030

Repressed targets (4):
Operon starting at Rv0690c
  - Rv0692, mycofactocin system protein MftB: site GGTGTCCATCGACG and GGTGTCCATCGACG, experimental (Minch et al. 2015), PMID 25581030
- Rv0441c, hypothetical protein: experimental (Minch et al. 2015), PMID 25581030
- arcA (Rv1001), arginine deiminase: experimental (Minch et al. 2015), PMID 25581030
- metS (Rv1007c), methionine--tRNA ligase: experimental (Minch et al. 2015), PMID 25581030
